Organisms with evidence: Arabidopsis thaliana
Source: PlantCyc 17.0

Reaction steps:
1. (indol-3-yl)acetate + L-valine + ATP => H+ + (indol-3-yl)acetyl-L-valine + AMP + pyrophosphate (EC 6.3)
   enzyme: indole-3-acetyl-valine synthetase [Arabidopsis thaliana], encoded by AT2G23170; evidence: PMID 15659623. Note: By conjugating amino acids to the potent phytohormone, indole-3-acetic acid (IAA), this enzyme helps to reduce the level of free auxin available in cells. GH3.2 can use a wide variety of amino acids as substrates and it can also act on indole-3-butyric acid in vitro, but the exact reactions catalyzed by this enzyme in vivo remain unknown.
   enzyme: indole-3-acetyl-valine synthetase [Arabidopsis thaliana], encoded by AT4G27260; evidence: PMID 15659623. Note: By conjugating amino acids to the potent phytohormone, indole-3-acetic acid (IAA), this enzyme helps to reduce the level of free auxin available in cells. GH3.5 can use a wide variety of amino acids as substrates and it can also act on indole-3-butyric acid in vitro, but the exact reactions catalyzed by this enzyme in vivo remain unknown.
   enzyme: indole-3-acetyl-valine synthetase [Arabidopsis thaliana], encoded by AT5G54510; evidence: PMID 15659623. Note: By conjugating amino acids to the potent phytohormone, indole-3-acetic acid (IAA), this enzyme helps to reduce the level of free auxin available in cells. GH3.6 can use a wide variety of amino acids as substrates and it can also act on indole-3-butyric acid in vitro, but the exact reactions catalyzed by this enzyme in vivo remain unknown.
2. (indol-3-yl)acetyl-L-valine => (6-hydroxy-indol-3-yl)acetyl-L-valine
   no enzyme is linked to this step in the database
3. (indol-3-yl)acetate + L-phenylalanine + ATP => H+ + (indol-3-yl)acetyl-L-phenylalanine + AMP + pyrophosphate (EC 6.3)
   enzyme: indole-3-acetyl-phenylalanine synthetase [Arabidopsis thaliana], encoded by AT1G28130; evidence: PMID 15659623. Note: By conjugating amino acids to the potent phytohormone, indole-3-acetic acid (IAA), this enzyme helps to reduce the level of free auxin available in cells. GH3.17 can use a wide variety of amino acids as substrates in vitro, but the exact reactions catalyzed by this enzyme in vivo remain unknown.
   enzyme: indole-3-acetyl-phenylalanine synthetase [Arabidopsis thaliana], encoded by AT2G23170, AT4G37390; evidence: PMID 15659623. Note: By conjugating amino acids to the potent phytohormone, indole-3-acetic acid (IAA), this enzyme helps to reduce the level of free auxin available in cells. GH3.2 can use a wide variety of amino acids as substrates and it can also act on indole-3-butyric acid in vitro, but the exact reactions catalyzed by this enzyme in vivo remain unknown.
   enzyme: indole-3-acetyl-phenylalanine synthetase [Arabidopsis thaliana], encoded by AT4G27260; evidence: PMID 15659623. Note: By conjugating amino acids to the potent phytohormone, indole-3-acetic acid (IAA), this enzyme helps to reduce the level of free auxin available in cells. GH3.5 can use a wide variety of amino acids as substrates and it can also act on indole-3-butyric acid in vitro, but the exact reactions catalyzed by this enzyme in vivo remain unknown.
   enzyme: indole-3-acetyl-phenylalanine synthetase [Arabidopsis thaliana], encoded by AT5G54510; evidence: PMID 15659623. Note: By conjugating amino acids to the potent phytohormone, indole-3-acetic acid (IAA), this enzyme helps to reduce the level of free auxin available in cells. GH3.6 can use a wide variety of amino acids as substrates and it can also act on indole-3-butyric acid in vitro, but the exact reactions catalyzed by this enzyme in vivo remain unknown.
   enzyme: indole-3-acetyl-phenylalanine synthetase [Arabidopsis thaliana], encoded by AT1G59500; evidence: PMID 15659623. Note: By conjugating amino acids to the potent phytohormone, indole-3-acetic acid (IAA), this enzyme helps to reduce the level of free auxin available in cells. GH3.4 can use a wide variety of amino acids as substrates and it can also act on indole-3-butyric acid in vitro, but the exact reactions catalyzed by this enzyme in vivo remain unknown.
4. (indol-3-yl)acetyl-L-phenylalanine => (6-hydroxy-indol-3-yl)acetyl-L-phenylalanine
   no enzyme is linked to this step in the database

Genes (6): AT2G23170, AT4G27260, AT5G54510, AT1G28130, AT1G59500, AT4G37390

The pathway described above is: indole-3-acetate inactivation V

Identifier: PWY-5788
Pathway class: Indole-3-acetate Inactivation
Expected taxonomic range: Embryophyta
References: PMID 17548096, 15749753, 7792599

Summary:
IAA (indole-3-acetic acid), one of the most common active forms of the phytohormone auxin, is often present in conjugated forms. Free IAA is involved in regulating many aspects of plant growth from embryogenesis to root and shoot development and reproduction. Meanwhile, conjugated forms of auxin play varied roles: some still have biological activity, others serve as inactive storage forms, and some appear to be permanently inactivated [PMID 15749753]. A number of different IAA metabolites have been isolated in Arabidopsis, including indole-3-acetyl-alanine, indole-3-acetyl-leucine, indole-3-acetyl-L-aspartate, indole-3-acetyl-glutamate, 2-oxindole-3-acetyl-L-aspartate, and indole-3-acetyl-β-1-D-glucose (rev in [PMID 15749753]). But, new conjugated forms of IAA continue to be identified through improved isolation and verification technologies, including 6-hydroxy-IAA-valine (6-OH-IAA-Val) and 6-hydroxy-IAA-phenylalanine (6-OH-IAA-Phe). These were identified using LC-ESI-MS/MS techniques and compared to synthetically prepared standards that were confirmed using NMR spectroscopy and mass spectrometry [PMID 17548096]. Radiotracer labeling studies indicate that 6-OH-IAA-Val and 6-OH-IAA-Phe can be generated using deuterated forms of IAA-Val and IAA-Phe respectively, whereas they do not seem to arise from a 6-hydroxy-IAA precursor [PMID 17548096]. Neither IAA-Val nor IAA-Phe have been isolated from Arabidopsis to date, though there is some evidence for the presence of these compounds in mosses and liverworts [PMID 10562246]. Moreover some GH3 family members from Arabidopsis can synthesis IAA-Val and/or IAA-Phe in vitro [PMID 15659623], and a recombinant IAA-amide hydrolase from Arabidopsis, ILR1, can act on IAA-Phe and IAA-Val [PMID 7792599]. Additional conjugates of these compounds, namely oxindole-3-acetyl-valine and oxindole-3-acetyl-phenylalanine, were also generated during the radiotracing studies. These IAA metabolites have not been encountered in Arabidopsis plants yet, either, but will be investigated in the future. Neither 6-OH-IAA-Val nor 6-OH-IAA-phenylalanine show auxin activity in root elongation assays in Arabidopsis seedlings, suggesting that they are inactive products of auxin catabolism [PMID 17548096]. Subsequent modifications to these molecules are likely [PMID 17548096] and need to be characterized to yield a full understanding of auxin metabolism in Arabidopsis.
